OR1B1 (olfactory receptor, family 1, subfamily B, member 1)
Signalling relations curated in SPIKE. Organism: Homo sapiens.

- Member of: Olfactory receptors-F1 (family)